7-cyano-7-deazaguanine biosynthesis in Yersinia pestis bv. Antiqua (strain Antiqua)

Class: Purine metabolism

Member: 7-cyano-7-deazaguanine synthase, gene queC (YPA_2645), UniProt Q1C4L5, EC 6.3.4.20
  7-carboxy-7-carbaguanine + NH4(+) + 2 ATP => 7-cyano-7-carbaguanine + 2 AMP + 2 diphosphate + 2 H(+) [RHEA:27982]
  7-carboxy-7-carbaguanine + ATP + H(+) => 7-carboxyadenylyl-7-carbaguanine + diphosphate [RHEA:85175]
  7-carboxyadenylyl-7-carbaguanine + NH4(+) => 7-amido-7-carbaguanine + AMP + 2 H(+) [RHEA:85179]
  7-amido-7-carbaguanine + ATP => 7-iminomethyladenylyl-7-carbaguanine + diphosphate [RHEA:85183]
  7-iminomethyladenylyl-7-carbaguanine => 7-cyano-7-carbaguanine + AMP + H(+) [RHEA:85187]
  Cofactors: Zn(2+)
  Function: Catalyzes the ATP-dependent conversion of 7-carboxy-7-deazaguanine (CDG) to 7-cyano-7-deazaguanine (preQ(0)).
  Evidence for the pathway: by sequence model
